# FTCDNL1
Organism: Homo sapiens
Identifier: E5RQL4
Protein name: Formiminotransferase N-terminal subdomain-containing protein

Regulation collected from pathway and interaction resources:
1. AR (Androgen receptor) regulates transcription of FTCDNL1 [HTRIdb; PMID 20610535]
2. Small molecules without a cited paper, each acts on FTCDNL1: 126941 [CancerDrugsDB]

Intercellular roles and location: secreted